Equation: cytosine + H2O + H(+) = uracil + NH4(+)
Left side:
- cytosine: CHEBI:16040; formula C4H5N3O, charge 0; SMILES Nc1cc[nH]c(=O)n1
- H2O [water]: CHEBI:15377; formula H2O, charge 0; SMILES O
- H(+) [hydron]: CHEBI:15378; formula H, charge 1; SMILES [H+]
Right side:
- uracil: CHEBI:17568; formula C4H4N2O2, charge 0; SMILES O=c1cc[nH]c(=O)[nH]1
- NH4(+) [ammonium]: CHEBI:28938; formula H4N, charge 1; SMILES [NH4+]
Reaction SMILES (left to right): NC1=NC(=O)NC=C1.[H]O[H].[H+]>>O=C1C=CNC(=O)N1.[H][N+]([H])([H])[H]
Status: approved, chemically balanced.

Enzymes curated in Swiss-Prot (4 proteins, 4 organisms):
- Escherichia coli (strain K12): codA (P25524; experimental; PMID:15381761, PMID:21545144, PMID:21604715, PMID:8226944)
- Saccharomyces cerevisiae (strain ATCC 204508 / S288c) (Baker's yeast): FCY1 (Q12178; experimental; PMID:9000374)
- Candida albicans (strain SC5314 / ATCC MYA-2876) (Yeast): FCA1 (P78594; by similarity)
- Schizosaccharomyces pombe (strain 972 / ATCC 24843) (Fission yeast): SPCC965.14c (O59834; by similarity)

Literature: PMID:8226944, PMID:21545144, PMID:13438848, PMID:9000374

Enzyme classification: EC 3.5.4.1, cytosine deaminase
Gene Ontology function: GO:0004131 cytosine deaminase activity
Cross-references: EcoCyc CYTDEAM-RXN; MetaCyc CYTDEAM-RXN; KEGG R00974
Rhea entry RHEA:20605.
